MNXR183053: reaction in the MetaNetX namespace

Reaction: UDP (MNXM1102128) + (Gal)2(Glc)1(GlcNAc)2(Cer)1 (MNXM174012) = a beta-D-Gal-(1->3)-beta-D-GlcNAc-(1->3)-beta-D-Gal-(1->4)-beta-D-Glc-(1<->1')-Cer(d18:1(4E)) (MNXM1103929) + UDP-N-acetyl-alpha-D-glucosamine (MNXM1104529)
Not balanced or not checked.

The same reaction in each source database:
- ModelSEED rxn39586: UDP-N-acetylglucosamine + Lc4Cer = UDP + (Gal)2(Glc)1(GlcNAc)2(Cer)1
